Oxaliplatin (part 7 of 10)
Rattus norvegicus, Comparative Toxicogenomics Database, MeSH D000077150

- [Oxaliplatin co-treated with Topotecan] results in decreased expression of NXT2 mRNA (PMID 25729387)
- [Oxaliplatin co-treated with Topotecan] results in increased expression of OAS1A mRNA (PMID 25729387)
- [Oxaliplatin co-treated with Topotecan] results in increased expression of OASL mRNA (PMID 25729387)
- [Oxaliplatin co-treated with Topotecan] results in decreased expression of ODF2 mRNA (PMID 25729387)
- [Oxaliplatin co-treated with Topotecan] results in decreased expression of ODF2L mRNA (PMID 25729387)
- [Oxaliplatin co-treated with Topotecan] results in decreased expression of OGG1 mRNA (PMID 25729387)
- [Oxaliplatin co-treated with Topotecan] results in increased expression of OGN mRNA (PMID 25729387)
- [Oxaliplatin co-treated with Topotecan] results in decreased expression of OLA1 mRNA (PMID 25729387)
- [Oxaliplatin co-treated with Topotecan] results in decreased expression of OLFM1 mRNA (PMID 25729387)
- [Oxaliplatin co-treated with Topotecan] results in increased expression of OLFML2B mRNA (PMID 25729387)
- [Oxaliplatin co-treated with Topotecan] results in increased expression of OLFML3 mRNA (PMID 25729387)
- [Oxaliplatin co-treated with Topotecan] results in increased expression of OMD mRNA (PMID 25729387)
- [Oxaliplatin co-treated with Topotecan] results in increased expression of OPN3 mRNA (PMID 25729387)
- [Oxaliplatin co-treated with Topotecan] results in decreased expression of OPTN mRNA (PMID 25729387)
- [Oxaliplatin co-treated with Topotecan] results in decreased expression of ORC1 mRNA (PMID 25729387)
- [Oxaliplatin co-treated with Topotecan] results in decreased expression of ORC3 mRNA (PMID 25729387)
- [Oxaliplatin co-treated with Topotecan] results in decreased expression of ORC5 mRNA (PMID 25729387)
- [Oxaliplatin co-treated with Topotecan] results in decreased expression of ORC6 mRNA (PMID 25729387)
- [Oxaliplatin co-treated with Topotecan] results in increased expression of OSBPL5 mRNA (PMID 25729387)
- [Oxaliplatin co-treated with Topotecan] results in decreased expression of OSBPL8 mRNA (PMID 25729387)
- [Oxaliplatin co-treated with Topotecan] results in decreased expression of OSGIN2 mRNA (PMID 25729387)
- [Oxaliplatin co-treated with Topotecan] results in decreased expression of OTUB2 mRNA (PMID 25729387)
- [Topotecan co-treated with Oxaliplatin] results in decreased expression of OTUB2 mRNA (PMID 25729387)
- [Oxaliplatin co-treated with Topotecan] results in decreased expression of OXCT1 mRNA (PMID 25729387)
- [Oxaliplatin co-treated with Topotecan] results in increased expression of P2RX1 mRNA (PMID 25729387)
- [Oxaliplatin co-treated with Topotecan] results in increased expression of P2RY10 mRNA (PMID 25729387)
- [Oxaliplatin co-treated with Topotecan] results in increased expression of P2RY12 mRNA (PMID 25729387)
- [Oxaliplatin co-treated with Topotecan] results in increased expression of P2RY14 mRNA (PMID 25729387)
- [Oxaliplatin co-treated with Topotecan] results in increased expression of P3H1 mRNA (PMID 25729387)
- [Oxaliplatin co-treated with Topotecan] results in increased expression of P3H3 mRNA (PMID 25729387)
- [Oxaliplatin co-treated with Topotecan] results in increased expression of P3H4 mRNA (PMID 25729387)
- [Oxaliplatin co-treated with Topotecan] results in increased expression of P4HA1 mRNA (PMID 25729387)
- [Oxaliplatin co-treated with Topotecan] results in increased expression of P4HA2 mRNA (PMID 25729387)
- [Oxaliplatin co-treated with Topotecan] results in decreased expression of P4HA3 mRNA (PMID 25729387)
- [Oxaliplatin co-treated with Topotecan] results in decreased expression of PA2G4 mRNA (PMID 25729387)
- [Oxaliplatin co-treated with Topotecan] results in decreased expression of PABIR2 mRNA (PMID 25729387)
- [Oxaliplatin co-treated with Topotecan] results in decreased expression of PABPC4 mRNA (PMID 25729387)
- [Oxaliplatin co-treated with Topotecan] results in increased expression of PACRG mRNA (PMID 25729387)
- [Oxaliplatin co-treated with Topotecan] results in decreased expression of PACSIN2 mRNA (PMID 25729387)
- [Oxaliplatin co-treated with Topotecan] results in increased expression of PADI4 mRNA (PMID 25729387)
- [Oxaliplatin co-treated with Topotecan] results in decreased expression of PAICS mRNA (PMID 25729387)
- [Oxaliplatin co-treated with Topotecan] results in decreased expression of PAK1IP1 mRNA (PMID 25729387)
- [Oxaliplatin co-treated with Topotecan] results in decreased expression of PAK2 mRNA (PMID 25729387)
- [Oxaliplatin co-treated with Topotecan] results in increased expression of PALMD mRNA (PMID 25729387)
- [Oxaliplatin co-treated with Topotecan] results in increased expression of PAM mRNA (PMID 25729387)
- [Oxaliplatin co-treated with Topotecan] results in decreased expression of PAN2 mRNA (PMID 25729387)
- [Oxaliplatin co-treated with Topotecan] results in decreased expression of PAN3 mRNA (PMID 25729387)
- [Oxaliplatin co-treated with Topotecan] results in increased expression of PANX1 mRNA (PMID 25729387)
- [Oxaliplatin co-treated with Topotecan] results in increased expression of PANX3 mRNA (PMID 25729387)
- [Oxaliplatin co-treated with Topotecan] results in decreased expression of PARG mRNA (PMID 25729387)
- [Oxaliplatin co-treated with Topotecan] results in decreased expression of PARP1 mRNA (PMID 25729387)
- [Oxaliplatin co-treated with Topotecan] results in increased expression of PARP12 mRNA (PMID 25729387)
- [Oxaliplatin co-treated with Topotecan] results in increased expression of PARP14 mRNA (PMID 25729387)
- [Oxaliplatin co-treated with Topotecan] results in decreased expression of PARP2 mRNA (PMID 25729387)
- [Oxaliplatin co-treated with Topotecan] results in decreased expression of PARP8 mRNA (PMID 25729387)
- [Oxaliplatin co-treated with Topotecan] results in increased expression of PARP9 mRNA (PMID 25729387)
- [Oxaliplatin co-treated with Topotecan] results in decreased expression of PARPBP mRNA (PMID 25729387)
- [Oxaliplatin co-treated with Topotecan] results in increased expression of PARVA mRNA (PMID 25729387)
- [Oxaliplatin co-treated with Topotecan] results in decreased expression of PASK mRNA (PMID 25729387)
- [Oxaliplatin co-treated with Topotecan] results in increased expression of PAWR mRNA (PMID 25729387)
- [Oxaliplatin co-treated with Topotecan] results in decreased expression of PAXIP1 mRNA (PMID 25729387)
- [Oxaliplatin co-treated with Topotecan] results in decreased expression of PBDC1 mRNA (PMID 25729387)
- [Oxaliplatin co-treated with Topotecan] results in decreased expression of PBK mRNA (PMID 25729387)
- [Oxaliplatin co-treated with Topotecan] results in decreased expression of PBRM1 mRNA (PMID 25729387)
- [Oxaliplatin co-treated with Topotecan] results in decreased expression of PBX3 mRNA (PMID 25729387)
- [Oxaliplatin co-treated with Topotecan] results in decreased expression of PCCA mRNA (PMID 25729387)
- [Oxaliplatin co-treated with Topotecan] results in decreased expression of PCDH7 mRNA (PMID 25729387)
- [Oxaliplatin co-treated with Topotecan] results in decreased expression of PCGF1 mRNA (PMID 25729387)
- [Oxaliplatin co-treated with Topotecan] results in decreased expression of PCK2 mRNA (PMID 25729387)
- [Oxaliplatin co-treated with Topotecan] results in decreased expression of PCLAF mRNA (PMID 25729387)
- [Oxaliplatin co-treated with Topotecan] results in decreased expression of PCM1 mRNA (PMID 25729387)
- [Oxaliplatin co-treated with Topotecan] results in increased expression of PCOLCE mRNA (PMID 25729387)
- [Oxaliplatin co-treated with Topotecan] results in decreased expression of PCTP mRNA (PMID 25729387)
- [Oxaliplatin co-treated with Topotecan] results in decreased expression of PCYT1A mRNA (PMID 25729387)
- [Oxaliplatin co-treated with Topotecan] results in decreased expression of PDCD4 mRNA (PMID 25729387)
- [Oxaliplatin co-treated with Topotecan] results in increased expression of PDE2A mRNA (PMID 25729387)
- [Oxaliplatin co-treated with Topotecan] results in increased expression of PDE6H mRNA (PMID 25729387)
- [Oxaliplatin co-treated with Topotecan] results in increased expression of PDGFA mRNA (PMID 25729387)
- [Oxaliplatin co-treated with Topotecan] results in increased expression of PDGFRB mRNA (PMID 25729387)
- [Oxaliplatin co-treated with Topotecan] results in increased expression of PDGFRL mRNA (PMID 25729387)
- [Oxaliplatin co-treated with Topotecan] results in increased expression of PDK4 mRNA (PMID 25729387)
- [Oxaliplatin co-treated with Topotecan] results in increased expression of PDLIM1 mRNA (PMID 25729387)
- [Oxaliplatin co-treated with Topotecan] results in increased expression of PDLIM7 mRNA (PMID 25729387)
- [Oxaliplatin co-treated with Topotecan] results in increased expression of PDP1 mRNA (PMID 25729387)
- [Oxaliplatin co-treated with Topotecan] results in increased expression of PDP2 mRNA (PMID 25729387)
- [Oxaliplatin co-treated with Topotecan] results in decreased expression of PDS5A mRNA (PMID 25729387)
- [Oxaliplatin co-treated with Topotecan] results in decreased expression of PDS5B mRNA (PMID 25729387)
- [Oxaliplatin co-treated with Topotecan] results in decreased expression of PDXP mRNA (PMID 25729387)
- [Oxaliplatin co-treated with Topotecan] results in increased expression of PDZPH1 mRNA (PMID 25729387)
- [Oxaliplatin co-treated with Topotecan] results in increased expression of PEA15A mRNA (PMID 25729387)
- [Oxaliplatin co-treated with Topotecan] results in increased expression of PELO mRNA (PMID 25729387)
- [Oxaliplatin co-treated with Topotecan] results in increased expression of PENK mRNA (PMID 25729387)
- [Oxaliplatin co-treated with Topotecan] results in decreased expression of PFAS mRNA (PMID 25729387)
- [Oxaliplatin co-treated with Topotecan] results in decreased expression of PFKL mRNA (PMID 25729387)
- [Oxaliplatin co-treated with Topotecan] results in decreased expression of PFKM mRNA (PMID 25729387)
- [Oxaliplatin co-treated with Topotecan] results in increased expression of PFN2 mRNA (PMID 25729387)
- [Oxaliplatin co-treated with Topotecan] results in decreased expression of PGM2L1 mRNA (PMID 25729387)
- [Oxaliplatin co-treated with Topotecan] results in increased expression of PGRMC1 mRNA (PMID 25729387)
- [Oxaliplatin co-treated with Topotecan] results in decreased expression of PHETA2 mRNA (PMID 25729387)
- [Oxaliplatin co-treated with Topotecan] results in increased expression of PHEX mRNA (PMID 25729387)
- [Oxaliplatin co-treated with Topotecan] results in decreased expression of PHF12 mRNA (PMID 25729387)
- [Oxaliplatin co-treated with Topotecan] results in decreased expression of PHF14 mRNA (PMID 25729387)
- [Oxaliplatin co-treated with Topotecan] results in decreased expression of PHF2 mRNA (PMID 25729387)
- [Oxaliplatin co-treated with Topotecan] results in decreased expression of PHF20 mRNA (PMID 25729387)
- [Oxaliplatin co-treated with Topotecan] results in decreased expression of PHF21A mRNA (PMID 25729387)
- [Oxaliplatin co-treated with Topotecan] results in increased expression of PHF7 mRNA (PMID 25729387)
- [Oxaliplatin co-treated with Topotecan] results in decreased expression of PHIP mRNA (PMID 25729387)
- [Oxaliplatin co-treated with Topotecan] results in decreased expression of PHKA2 mRNA (PMID 25729387)
- [Topotecan co-treated with Oxaliplatin] results in increased expression of PHLDA3 mRNA (PMID 25729387)
- [Oxaliplatin co-treated with Topotecan] results in decreased expression of PHYH mRNA (PMID 25729387)
- [Oxaliplatin co-treated with Topotecan] results in decreased expression of PI4K2B mRNA (PMID 25729387)
- [Oxaliplatin co-treated with Topotecan] results in decreased expression of PIAS1 mRNA (PMID 25729387)
- [Oxaliplatin co-treated with Topotecan] results in increased expression of PIAS3 mRNA (PMID 25729387)
- [Oxaliplatin co-treated with Topotecan] results in decreased expression of PICALM mRNA (PMID 25729387)
- [Oxaliplatin co-treated with Topotecan] results in decreased expression of PIGQ mRNA (PMID 25729387)
- [Topotecan co-treated with Oxaliplatin] results in decreased expression of PIGQ mRNA (PMID 25729387)
- [Oxaliplatin co-treated with Topotecan] results in decreased expression of PIH1D1 mRNA (PMID 25729387)
- [Oxaliplatin co-treated with Topotecan] results in decreased expression of PIK3AP1 mRNA (PMID 25729387)
- [Oxaliplatin co-treated with Topotecan] results in increased expression of PIK3C2A mRNA (PMID 25729387)
- [Oxaliplatin co-treated with Topotecan] results in increased expression of PIK3C2B mRNA (PMID 25729387)
- [Oxaliplatin co-treated with Topotecan] results in decreased expression of PIK3C3 mRNA (PMID 25729387)
- [Oxaliplatin co-treated with Topotecan] results in decreased expression of PIK3R6 mRNA (PMID 25729387)
- [Oxaliplatin co-treated with Topotecan] results in increased expression of PILRA mRNA (PMID 25729387)
- [Oxaliplatin co-treated with Topotecan] results in increased expression of PILRB2L4 mRNA (PMID 25729387)
- [Oxaliplatin co-treated with Topotecan] results in increased expression of PIM2 mRNA (PMID 25729387)
- [Oxaliplatin co-treated with Topotecan] results in decreased expression of PIMREG mRNA (PMID 25729387)
- [Oxaliplatin co-treated with Topotecan] results in increased expression of PIP4P2 mRNA (PMID 25729387)
- [Oxaliplatin co-treated with Topotecan] results in decreased expression of PIP5K1B mRNA (PMID 25729387)
- [Oxaliplatin co-treated with Topotecan] results in decreased expression of PIR mRNA (PMID 25729387)
- [Oxaliplatin co-treated with Topotecan] results in increased expression of PIRA12 mRNA (PMID 25729387)
- [Oxaliplatin co-treated with Topotecan] results in decreased expression of PKIB mRNA (PMID 25729387)
- [Oxaliplatin co-treated with Topotecan] results in decreased expression of PKLR mRNA (PMID 25729387)
- [Oxaliplatin co-treated with Topotecan] results in decreased expression of PKN2 mRNA (PMID 25729387)
- [Oxaliplatin co-treated with Topotecan] results in decreased expression of PKP4 mRNA (PMID 25729387)
- [Oxaliplatin co-treated with Topotecan] results in increased expression of PLA1A mRNA (PMID 25729387)
- [Oxaliplatin co-treated with Topotecan] results in decreased expression of PLA2G4A mRNA (PMID 25729387)
- [Oxaliplatin co-treated with Topotecan] results in increased expression of PLAAT3 mRNA (PMID 25729387)
- [Oxaliplatin co-treated with Topotecan] results in increased expression of PLAC9 mRNA (PMID 25729387)
- [Oxaliplatin co-treated with Topotecan] results in increased expression of PLAGL1 mRNA (PMID 25729387)
- [Oxaliplatin co-treated with Topotecan] results in increased expression of PLAT mRNA (PMID 25729387)
- [Oxaliplatin co-treated with Topotecan] results in increased expression of PLAU mRNA (PMID 25729387)
- [Oxaliplatin co-treated with Topotecan] results in increased expression of PLAUR mRNA (PMID 25729387)
- [Oxaliplatin co-treated with Topotecan] results in decreased expression of PLCB1 mRNA (PMID 25729387)
- [Oxaliplatin co-treated with Topotecan] results in decreased expression of PLCB4 mRNA (PMID 25729387)
- [Oxaliplatin co-treated with Topotecan] results in decreased expression of PLCG2 mRNA (PMID 25729387)
- [Oxaliplatin co-treated with Topotecan] results in decreased expression of PLCL2 mRNA (PMID 25729387)
- [Oxaliplatin co-treated with Topotecan] results in decreased expression of PLD1 mRNA (PMID 25729387)
- [Oxaliplatin co-treated with Topotecan] results in decreased expression of PLD4 mRNA (PMID 25729387)
- [Oxaliplatin co-treated with Topotecan] results in decreased expression of PLEK2 mRNA (PMID 25729387)
- [Oxaliplatin co-treated with Topotecan] results in increased expression of PLEKHB2 mRNA (PMID 25729387)
- [Oxaliplatin co-treated with Topotecan] results in increased expression of PLIN2 mRNA (PMID 25729387)
- [Oxaliplatin co-treated with Topotecan] results in decreased expression of PLK1 mRNA (PMID 25729387)
- [Oxaliplatin co-treated with Topotecan] results in increased expression of PLK2 mRNA (PMID 25729387)
- [Oxaliplatin co-treated with Topotecan] results in decreased expression of PLK4 mRNA (PMID 25729387)
- [Oxaliplatin co-treated with Topotecan] results in increased expression of PLN mRNA (PMID 25729387)
- [Oxaliplatin co-treated with Topotecan] results in increased expression of PLOD2 mRNA (PMID 25729387)
- [Oxaliplatin co-treated with Topotecan] results in increased expression of PLP1 mRNA (PMID 25729387)
- [Oxaliplatin co-treated with Topotecan] results in increased expression of PLPP3 mRNA (PMID 25729387)
- [Oxaliplatin co-treated with Topotecan] results in increased expression of PLS3 mRNA (PMID 25729387)
- [Oxaliplatin co-treated with Topotecan] results in increased expression of PLSCR2 mRNA (PMID 25729387)
- [Oxaliplatin co-treated with Topotecan] results in increased expression of PLVAP mRNA (PMID 25729387)
- [Oxaliplatin co-treated with Topotecan] results in decreased expression of PLXDC2 mRNA (PMID 25729387)
- [Oxaliplatin co-treated with Topotecan] results in increased expression of PMEPA1 mRNA (PMID 25729387)
- [Oxaliplatin co-treated with Topotecan] results in decreased expression of PMF1 mRNA (PMID 25729387)
- [Oxaliplatin co-treated with Topotecan] results in decreased expression of PMM1 mRNA (PMID 25729387)
- [Oxaliplatin co-treated with Topotecan] results in increased expression of PMP22 mRNA (PMID 25729387)
- [Oxaliplatin co-treated with Topotecan] results in decreased expression of PMS1 mRNA (PMID 25729387)
- [Oxaliplatin co-treated with Topotecan] results in decreased expression of POC1A mRNA (PMID 25729387)
- [Oxaliplatin co-treated with Topotecan] results in decreased expression of POC1B mRNA (PMID 25729387)
- [Oxaliplatin co-treated with Topotecan] results in increased expression of PODNL1 mRNA (PMID 25729387)
- [Oxaliplatin co-treated with Topotecan] results in decreased expression of POLA1 mRNA (PMID 25729387)
- [Oxaliplatin co-treated with Topotecan] results in decreased expression of POLA2 mRNA (PMID 25729387)
- [Oxaliplatin co-treated with Topotecan] results in decreased expression of POLD3 mRNA (PMID 25729387)
- [Oxaliplatin co-treated with Topotecan] results in decreased expression of POLE mRNA (PMID 25729387)
- [Oxaliplatin co-treated with Topotecan] results in decreased expression of POLE2 mRNA (PMID 25729387)
- [Oxaliplatin co-treated with Topotecan] results in increased expression of POLG2 mRNA (PMID 25729387)
- [Oxaliplatin co-treated with Topotecan] results in decreased expression of POLH mRNA (PMID 25729387)
- [Oxaliplatin co-treated with Topotecan] results in decreased expression of POLR2B mRNA (PMID 25729387)
- [Oxaliplatin co-treated with Topotecan] results in decreased expression of POP4 mRNA (PMID 25729387)
- [Oxaliplatin co-treated with Topotecan] results in decreased expression of POP7 mRNA (PMID 25729387)
- [Oxaliplatin co-treated with Topotecan] results in increased expression of POPDC2 mRNA (PMID 25729387)
- [Oxaliplatin co-treated with Topotecan] results in increased expression of POSTN mRNA (PMID 25729387)
- [Oxaliplatin co-treated with Topotecan] results in decreased expression of POT1 mRNA (PMID 25729387)
- [Oxaliplatin co-treated with Topotecan] results in decreased expression of POU2AF1 mRNA (PMID 25729387)
- [Oxaliplatin co-treated with Topotecan] results in decreased expression of PPA2 mRNA (PMID 25729387)
- [Oxaliplatin co-treated with Topotecan] results in increased expression of PPAP2A mRNA (PMID 25729387)
- [Oxaliplatin co-treated with Topotecan] results in decreased expression of PPARG mRNA (PMID 25729387)
- [Oxaliplatin co-treated with Topotecan] results in decreased expression of PPAT mRNA (PMID 25729387)
- [Oxaliplatin co-treated with Topotecan] results in decreased expression of PPFIBP1 mRNA (PMID 25729387)
- [Oxaliplatin co-treated with Topotecan] results in increased expression of PPFIBP2 mRNA (PMID 25729387)
- [Oxaliplatin co-treated with Topotecan] results in increased expression of PPIC mRNA (PMID 25729387)
- [Oxaliplatin co-treated with Topotecan] results in decreased expression of PPID mRNA (PMID 25729387)
- [Oxaliplatin co-treated with Topotecan] results in decreased expression of PPIL3 mRNA (PMID 25729387)
- [Oxaliplatin co-treated with Topotecan] results in decreased expression of PPM1A mRNA (PMID 25729387)
- [Oxaliplatin co-treated with Topotecan] results in decreased expression of PPM1D mRNA (PMID 25729387)
- [Oxaliplatin co-treated with Topotecan] results in decreased expression of PPM1L mRNA (PMID 25729387)
- [Oxaliplatin co-treated with Topotecan] results in decreased expression of PPOX mRNA (PMID 25729387)
- [Topotecan co-treated with Oxaliplatin] results in decreased expression of PPOX mRNA (PMID 25729387)
- [Oxaliplatin co-treated with Topotecan] results in decreased expression of PPP1R12A mRNA (PMID 25729387)
- [Oxaliplatin co-treated with Topotecan] results in decreased expression of PPP1R15A mRNA (PMID 25729387)
- [Oxaliplatin co-treated with Topotecan] results in decreased expression of PPP1R21 mRNA (PMID 25729387)
- [Oxaliplatin co-treated with Topotecan] results in decreased expression of PPP1R35 mRNA (PMID 25729387)
- [Oxaliplatin co-treated with Topotecan] results in increased expression of PPP1R3B mRNA (PMID 25729387)
- [Oxaliplatin co-treated with Topotecan] results in decreased expression of PPP2R5E mRNA (PMID 25729387)
- [Oxaliplatin co-treated with Topotecan] results in decreased expression of PPP3CA mRNA (PMID 25729387)
- [Oxaliplatin co-treated with Topotecan] results in decreased expression of PPP3CB mRNA (PMID 25729387)
- [Oxaliplatin co-treated with Topotecan] results in decreased expression of PRC1 mRNA (PMID 25729387)
- [Oxaliplatin co-treated with Topotecan] results in increased expression of PRDM5 mRNA (PMID 25729387)
- [Oxaliplatin co-treated with Topotecan] results in decreased expression of PRDX3 mRNA (PMID 25729387)
- [Oxaliplatin co-treated with Topotecan] results in decreased expression of PRDX4 mRNA (PMID 25729387)
- [Oxaliplatin co-treated with Topotecan] results in decreased expression of PREX1 mRNA (PMID 25729387)
- [Oxaliplatin co-treated with Topotecan] results in increased expression of PRF1 mRNA (PMID 25729387)
- [Oxaliplatin co-treated with Topotecan] results in increased expression of PRICKLE2 mRNA (PMID 25729387)
- [Oxaliplatin co-treated with Topotecan] results in decreased expression of PRIM1 mRNA (PMID 25729387)
- [Oxaliplatin co-treated with Topotecan] results in decreased expression of PRIM2 mRNA (PMID 25729387)
- [Oxaliplatin co-treated with Topotecan] results in decreased expression of PRKAR2A mRNA (PMID 25729387)
- [Oxaliplatin co-treated with Topotecan] results in decreased expression of PRKCB mRNA (PMID 25729387)
- [Oxaliplatin co-treated with Topotecan] results in increased expression of PRKCQ mRNA (PMID 25729387)
- [Oxaliplatin co-treated with Topotecan] results in decreased expression of PRKD3 mRNA (PMID 25729387)
- [Oxaliplatin co-treated with Topotecan] results in decreased expression of PRKDC mRNA (PMID 25729387)
- [Oxaliplatin co-treated with Topotecan] results in decreased expression of PRNP mRNA (PMID 25729387)
- [Oxaliplatin co-treated with Topotecan] results in increased expression of PROCR mRNA (PMID 25729387)
- [Oxaliplatin co-treated with Topotecan] results in increased expression of PRODH2 mRNA (PMID 25729387)
- [Oxaliplatin co-treated with Topotecan] results in increased expression of PROK2 mRNA (PMID 25729387)
- [Oxaliplatin co-treated with Topotecan] results in decreased expression of PROM1 mRNA (PMID 25729387)
- [Oxaliplatin co-treated with Topotecan] results in decreased expression of PRORP mRNA (PMID 25729387)
- [Oxaliplatin co-treated with Topotecan] results in increased expression of PROS1 mRNA (PMID 25729387)
- [Oxaliplatin co-treated with Topotecan] results in increased expression of PROSER2 mRNA (PMID 25729387)
- [Oxaliplatin co-treated with Topotecan] results in decreased expression of PRPF4B mRNA (PMID 25729387)
- [Oxaliplatin co-treated with Topotecan] results in decreased expression of PRPS1 mRNA (PMID 25729387)
- [Oxaliplatin co-treated with Topotecan] results in increased expression of PRR5L mRNA (PMID 25729387)
- [Oxaliplatin co-treated with Topotecan] results in increased expression of PRSS23 mRNA (PMID 25729387)
- [Oxaliplatin co-treated with Topotecan] results in increased expression of PRTFDC1 mRNA (PMID 25729387)
- [Oxaliplatin co-treated with Topotecan] results in increased expression of PRUNE2 mRNA (PMID 25729387)
- [Oxaliplatin co-treated with Topotecan] results in decreased expression of PSAT1 mRNA (PMID 25729387)
- [Oxaliplatin co-treated with Topotecan] results in decreased expression of PSIP1 mRNA (PMID 25729387)
- [Oxaliplatin co-treated with Topotecan] results in decreased expression of PSMC3IP mRNA (PMID 25729387)
- [Oxaliplatin co-treated with Topotecan] results in decreased expression of PSMD1 mRNA (PMID 25729387)
- [Oxaliplatin co-treated with Topotecan] results in decreased expression of PSMD14 mRNA (PMID 25729387)
- [Oxaliplatin co-treated with Topotecan] results in decreased expression of PSMD5 mRNA (PMID 25729387)
- [Oxaliplatin co-treated with Topotecan] results in decreased expression of PSME4 mRNA (PMID 25729387)
- [Oxaliplatin co-treated with Topotecan] results in decreased expression of PSMF1 mRNA (PMID 25729387)
- [Oxaliplatin co-treated with Topotecan] results in decreased expression of PSPC1 mRNA (PMID 25729387)
- [Oxaliplatin co-treated with Topotecan] results in decreased expression of PTDSS2 mRNA (PMID 25729387)
- [Oxaliplatin co-treated with Topotecan] results in increased expression of PTGER2 mRNA (PMID 25729387)
- [Oxaliplatin co-treated with Topotecan] results in increased expression of PTGFRN mRNA (PMID 25729387)
- Emodin inhibits the reaction [Oxaliplatin results in increased expression of PTGS2 protein] (PMID 36184831)
- [Oxaliplatin co-treated with Topotecan] results in increased expression of PTGS2 mRNA (PMID 25729387)
- [Oxaliplatin co-treated with Topotecan] results in increased expression of PTH1R mRNA (PMID 25729387)
- [Oxaliplatin co-treated with Topotecan] results in increased expression of PTK7 mRNA (PMID 25729387)
- [Oxaliplatin co-treated with Topotecan] results in increased expression of PTN mRNA (PMID 25729387)
- [Oxaliplatin co-treated with Topotecan] results in decreased expression of PTPA mRNA (PMID 25729387)
- [Oxaliplatin co-treated with Topotecan] results in increased expression of PTPRCAP mRNA (PMID 25729387)
- [Oxaliplatin co-treated with Topotecan] affects the expression of PTPRD mRNA (PMID 25729387)
- [Oxaliplatin co-treated with Topotecan] results in decreased expression of PTPRE mRNA (PMID 25729387)
- [Oxaliplatin co-treated with Topotecan] results in increased expression of PTPRF mRNA (PMID 25729387)
- [Oxaliplatin co-treated with Topotecan] results in increased expression of PTPRK mRNA (PMID 25729387)
- [Oxaliplatin co-treated with Topotecan] results in increased expression of PTPRZ1 mRNA (PMID 25729387)
- [Oxaliplatin co-treated with Topotecan] results in decreased expression of PTRH2 mRNA (PMID 25729387)
- [Oxaliplatin co-treated with Topotecan] results in decreased expression of PTRHD1 mRNA (PMID 25729387)
- [Oxaliplatin co-treated with Topotecan] results in decreased expression of PTTG1 mRNA (PMID 25729387)
- [Oxaliplatin co-treated with Topotecan] results in decreased expression of PUM1 mRNA (PMID 25729387)
- [Oxaliplatin co-treated with Topotecan] results in decreased expression of PUM2 mRNA (PMID 25729387)
- [Oxaliplatin co-treated with Topotecan] results in increased expression of PVR mRNA (PMID 25729387)
- [Oxaliplatin co-treated with Topotecan] results in increased expression of PXDC1 mRNA (PMID 25729387)
- [Oxaliplatin co-treated with Topotecan] results in increased expression of PXDN mRNA (PMID 25729387)
- [Oxaliplatin co-treated with Topotecan] results in decreased expression of PXK mRNA (PMID 25729387)
- [Oxaliplatin co-treated with Topotecan] results in decreased expression of PXMP4 mRNA (PMID 25729387)
- [Oxaliplatin co-treated with Topotecan] results in increased expression of PYCR1 mRNA (PMID 25729387)
- [Oxaliplatin co-treated with Topotecan] results in decreased expression of QPCT mRNA (PMID 25729387)
- [Oxaliplatin co-treated with Topotecan] results in decreased expression of QSER1 mRNA (PMID 25729387)
- [Oxaliplatin co-treated with Topotecan] results in increased expression of RAB13 mRNA (PMID 25729387)
- [Oxaliplatin co-treated with Topotecan] results in increased expression of RAB20 mRNA (PMID 25729387)
- [Oxaliplatin co-treated with Topotecan] results in increased expression of RAB34 mRNA (PMID 25729387)
- [Oxaliplatin co-treated with Topotecan] results in decreased expression of RAB3IL1 mRNA (PMID 25729387)
- [Oxaliplatin co-treated with Topotecan] results in decreased expression of RABEP1 mRNA (PMID 25729387)
- [Oxaliplatin co-treated with Topotecan] results in increased expression of RAC1 mRNA (PMID 25729387)
